Umbellulone
KEGG compound C09911
Also called: (-)-Umbellulone

Properties
* Formula: C10H14O
* Exact mass: 150.1045
* Mol weight: 150.22

Classification
* Lipids > PR  Prenol lipids > PR01 Isoprenoids > PR0102 C10 isoprenoids (monoterpenes) > PR010212 Bicyclic monoterpenoids
* Phytochemical compounds > Terpenoids > Monoterpenoids (C10) > Cyclic monoterpenes

Cross-references
* CAS: 546-78-1
* PubChem: 12097
* ChEBI: 9860
* KNApSAcK: C00003066 C00011054
* NIKKAJI: J16.951J
